D-Erythritol 4-phosphate (cpd02203) in ModelSEED biochemistry

formula C4H9O7P, charge -2, mass 201.0; SMILES O=P([O-])([O-])OC[C@@H](O)[C@@H](O)CO; InChIKey QRDCEYBRRFPBMZ-IUYQGCFVSA-L

Synonyms: (2S,3R)-4-(phosphonatooxy)butane-1,2,3-triol; (2S,3R)-4-(phosphooxy)butane-1,2,3-triol; 4-O-phosphonato-D-erythritol; D-erythritol-4-phosphate; L-Erythritol 1-phosphate; L-erythritol 1-phosphate

KEGG C03494; MetaCyc D-ERYTHRITOL-4P; ChEBI 57508

Formed in:
- ATP + Phycite <=> ADP + H+ + D-Erythritol 4-phosphate (rxn01754, EC 2.7.1.27)
Consumed in:
- NADP + D-Erythritol 4-phosphate <=> NADPH + H+ + D-Erythrose4-phosphate (rxn58832)
- H2O + D-Erythritol 4-phosphate => Phosphate + Phycite (rxn59866)